gentamicin biosynthesis

Organisms with evidence: Micromonospora echinospora
Source: MetaCyc
The source copy stores no step order; order and directions below are inferred from shared metabolites.

Steps:
1. paromamine + UDP-α-D-xylose => gentamicin A2 + UDP + H+ (EC 2.4.2.-; RXN-13232)
   enzyme: paromamine D-xylosyltransferase [Micromonospora echinospora], encoded by gntD (Q6QVU1)
2. S-adenosyl-L-methionine + gentamicin A2 + oxygen + L-glutamate => gentamicin A + S-adenosyl-L-homocysteine + hydrogen peroxide + 2-oxoglutarate + H+ (RXN-13233)
   enzyme: gentamycin A2 oxidoreductase/methyltransferase [Micromonospora echinospora], encoded by gntE (Q6QVU0)
3. S-adenosyl-L-methionine + gentamicin A => gentamicin X2 + S-adenosyl-L-homocysteine + H+ (EC 2.1.1.-; RXN-13234)
   enzyme: gentamycin A methyltransferase, gene not recorded
4. S-adenosyl-L-methionine + gentamicin X2 => G-418 + S-adenosyl-L-homocysteine + H+ (EC 2.1.1.-; RXN-13235)
   enzyme: gentamycin X2 C-methyltransferase [Micromonospora echinospora], encoded by gntK (Q70KE5)
5. G-418 + oxygen + L-glutamate => JI-20B + hydrogen peroxide + 2-oxoglutarate (RXN-13238)
   no enzyme is linked to this step in the database
6. JI-20B + 2 reduced unknown electron carrier => gentamicin C2 + 2 H2O + 2 oxidized unknown electron carrier (RXN-13239)
   no enzyme is linked to this step in the database
7. S-adenosyl-L-methionine + gentamicin C2 => gentamicin C1 + S-adenosyl-L-homocysteine + H+ (EC 2.1.1.-; RXN-13240)
   no enzyme is linked to this step in the database
8. gentamicin C2 => gentamicin C2a (EC 5.1.99.-; RXN-13241)
   enzyme: gentamicin C2 epimerase, gene not recorded
   follows step 6
9. gentamicin X2 + oxygen + L-glutamate => JI-20A + hydrogen peroxide + 2-oxoglutarate (RXN-13236)
   no enzyme is linked to this step in the database
   follows step 3
10. JI-20A + ATP => 3'-phospho-JI-20A + ADP + H+ (RXN-14345)
   enzyme: JI-20A 3'-phosphorylase [Micromonospora echinospora], encoded by gntI (Q6QVT6)
11. 3'-phospho-JI-20A + 2 reduced unknown electron carrier => gentamicin C1a + 2 oxidized unknown electron carrier + phosphate + H2O (RXN-13237)
   no enzyme is linked to this step in the database
12. S-adenosyl-L-methionine + gentamicin C1a => gentamicin C2b + S-adenosyl-L-homocysteine + H+ (EC 2.1.1.-; RXN-14346)
   no enzyme is linked to this step in the database

Genes (4): gntD, gntE, gntK, gntI

Identifier: PWY-7025
Synonyms: gentamycin biosynthesis
Pathway class: Antibiotic Biosynthesis
Expected taxonomic range: Actinobacteria
